5-chloro-3-methyl-cis-dienelactone (cpd22754) in ModelSEED biochemistry

formula C7H6ClO4, charge -1, mass 189.0; SMILES CC1=CC(=O)OC1C(Cl)C(=O)[O-]; InChIKey IVAJKOTUSLMXQA-UHFFFAOYSA-M

Synonyms: 5-chloro-3-methyl-muconolactone

MetaCyc CPD-10645

Formed in:
- H+ + Cl- + 3-methyl-cis-dienelactone <=> 5-chloro-3-methyl-cis-dienelactone (rxn20847, EC 5.5.1.-)
- H+ + 2-chloro-4-methyl-cis,cis-muconate <=> 5-chloro-3-methyl-cis-dienelactone (rxn25918)